Lipids DolicholMetabolism in an unnamed organism
Subsystem of plata_orig_xml (BioModels MODEL2408040005), a genome-scale metabolic model of an unnamed organism. It holds 19 reactions and 7 genes.

1. farnesyltranstransferase (FRTT), EC 2.5.1.29
   Farnesyl_diphosphate + Isopentenyl_diphosphate => Geranylgeranyl diphosphate + Diphosphate  (cytoplasm)
   Genes: PF11_0483

2. Geranylgeranyltranstransferase (GGTT), EC 2.5.1.81
   Geranylgeranyl diphosphate + Isopentenyl_diphosphate => all trans Pentaprenyl diphosphate + Diphosphate  (cytoplasm)

3. nucleoside-diphosphate kinase (NDPK6), EC 2.7.4.6
   ATP + dUDP <=> ADP + dUTP  (cytoplasm)
   Genes: (PF13_0349) or (PFF0275c)

4. Dolichyl-diphosphate phosphohydrolase (DOLDPP), EC 3.6.1.43
   0.1 Dolichol diphosphate + H2O => 0.1 Dolichol_phosphate + H + Phosphate  (cytoplasm)
   Genes: MAL8P1_202

5. Dolichyl-phosphate beta-D-mannosyltransferase (DOLPMT), EC 2.4.1.83
   Dolichol_phosphate + GDP D mannose => Dolichyl phosphate D-mannose + GDP  (cytoplasm)
   Genes: PF11_0427

6. Dolichyl-phosphate-mannose-glycolipid alpha-mannosyltransferase (doldpglcnacglcnacman(manman)manmanman) (DOLPMT1), EC 2.4.1.130
   0.1 Dolichyl phosphate D-mannose + 0.1 m4mpdol_L => 0.1 Dolichol_phosphate + H + 0.1 alpha-D-Mannosyl)5-beta-D-mannosyl-diacetylchitobiosyldiphosphodolichol  (cytoplasm)
   Genes: MAL13P1_210

7. Dolichyl-phosphate-mannose-glycolipid alpha-mannosyltransferase (doldpglcnacglcnacman(man(man)manman)manmanman) (DOLPMT2), EC 2.4.1.130
   0.1 Dolichyl phosphate D-mannose + 0.1 alpha-D-Mannosyl)5-beta-D-mannosyl-diacetylchitobiosyldiphosphodolichol => 0.1 Dolichol_phosphate + H + 0.1 alpha-D-Mannosyl)6-beta-D-mannosyl-diacetylchitobiosyldiphosphodolichol  (cytoplasm)
   Genes: MAL13P1_210

8. DOLPMT3, EC 2.4.1.130
   0.1 Dolichyl phosphate D-mannose + 0.1 alpha-D-Mannosyl)6-beta-D-mannosyl-diacetylchitobiosyldiphosphodolichol => 0.1 Dolichol_phosphate + H + 0.1 alpha-D-Mannosyl)7-beta-D-mannosyl-diacetylchitobiosyldiphosphodolichol  (cytoplasm)
   Genes: MAL13P1_210

9. DOLPMT4, EC 2.4.1.130
   0.1 Dolichyl phosphate D-mannose + 0.1 alpha-D-Mannosyl)7-beta-D-mannosyl-diacetylchitobiosyldiphosphodolichol => 0.1 Dolichol_phosphate + H + 0.1 m8mpdol_L  (cytoplasm)
   Genes: MAL13P1_210

10. GlcN-acylPI mannosyltransferase, endoplasmic reticulum (GPIMTer_L)
   0.1 Dolichyl phosphate D-mannose + lucosaminyl-acylphosphatidylinositol => 0.1 Dolichol_phosphate + H + mgacpail  (cytoplasm)

11. Nucleoside-diphosphate kinase (ATP:UDP) (NDPK2), EC 2.7.4.6
   ATP + UDP => ADP + UTP  (cytoplasm)
   Genes: (PF13_0349) or (PFF0275c)

12. Nucleoside-diphosphate kinase (ATP:dTDP) (NDPK4), EC 2.7.4.6
   ATP + dTDP => ADP + dTTP  (cytoplasm)
   Genes: (PF13_0349) or (PFF0275c)

13. Nucleoside-diphosphate kinase (ATP:dGDP) (NDPK5), EC 2.7.4.6
   ATP + dGDP => ADP + dGTP  (cytoplasm)
   Genes: (PF13_0349) or (PFF0275c)

14. Nucleoside-diphosphate kinase (ATP:dCDP) (NDPK7), EC 2.7.4.6
   ATP + dCDP => ADP + dCTP  (cytoplasm)
   Genes: (PF13_0349) or (PFF0275c)

15. Nucleoside-diphosphate kinase (ATP:dADP) (NDPK8), EC 2.7.4.6
   ATP + dADP => ADP + dATP  (cytoplasm)
   Genes: (PF13_0349) or (PFF0275c)

16. Nucleoside-diphosphate kinase (ATP:GDP) (NDPK1), EC 2.7.4.6
   ATP + GDP => ADP + GTP  (cytoplasm)
   Genes: (PF13_0349) or (PFF0275c)

17. Nucleoside diphosphate kinase  ATPIDP (NDPK9), EC 2.7.4.6
   ATP + idp => ADP + ITP  (cytoplasm)
   Genes: (PF13_0349) or (PFF0275c)

18. dolichol kinase (DOLK), EC 2.7.1.108
   CTP + Dolichol => CDP + Dolichol_phosphate + H  (cytoplasm)
   Genes: PFA0485w

19. Nucleoside-diphosphate kinase (ATP:CDP) (NDPK3), EC 2.7.4.6
   ATP + CDP => ADP + CTP  (cytoplasm)
   Genes: (PF13_0349) or (PFF0275c)